Decreased Cholesterol, Decreased Uptake of Lipoproteins
Key event 643, AOP-Wiki

Level of organisation: Molecular
Cell type: eukaryotic cell
Component: process lipoprotein transport (GO:0042953), object lipoprotein (CHEBI:6495), action decreased

Part of:
- Modulation of Adult Leydig Cell Function Subsequent to Decreased Cholesterol Synthesis or Transport in the Adult Leydig Cell (AOP 69, as molecular initiating event)